Glycerophospholipid metabolism in Bacillus mycoides (strain KBAB4) (Bacillus weihenstephanensis)

Class: Membrane lipid metabolism

Member: Glycerol-3-phosphate dehydrogenase [NAD(P)+], gene gpsA (BcerKBAB4_1429), UniProt A9VMB4, EC 1.1.1.94
  dihydroxyacetone phosphate + NADH + H(+) => sn-glycerol 3-phosphate + NAD(+) [RHEA:11092]
  dihydroxyacetone phosphate + NADPH + H(+) => sn-glycerol 3-phosphate + NADP(+) [RHEA:11096]
  Location: Cytoplasm
  Evidence for the pathway: by sequence model
Member: Heptaprenylglyceryl phosphate synthase, gene pcrB (BcerKBAB4_0285), UniProt A9VRG1, EC 2.5.1.n9
  sn-glycerol 1-phosphate + all-trans-heptaprenyl diphosphate = 3-heptaprenyl-sn-glycero-1-phosphate + diphosphate [RHEA:33495]
  Cofactors: Mg(2+)
  Evidence for the pathway: by sequence model
